Organism: Helicobacter pylori (strain J99 / ATCC 700824) (Campylobacter pylori J99)

Sub-pathway: UDP from UMP (UMPK route)
Step 1 of 1: Uridylate kinase, gene pyrH (jhp_0714), UniProt Q9ZL66, EC 2.7.4.22
  UMP + ATP = UDP + ADP [RHEA:24400]
  Regulation: Inhibited by UTP.
  Location: Cytoplasm
  Function: Catalyzes the reversible phosphorylation of UMP to UDP.
  Evidence for the pathway: by sequence model

Sub-pathway: CTP from UDP
Step 2 of 2: CTP synthase, gene pyrG (jhp_0323), UniProt Q9ZM99, EC 6.3.4.2
  UTP + L-glutamine + ATP + H2O = CTP + L-glutamate + ADP + phosphate + 2 H(+) [RHEA:26426]
  L-glutamine + H2O = L-glutamate + NH4(+) [RHEA:15889]
  UTP + NH4(+) + ATP = CTP + ADP + phosphate + 2 H(+) [RHEA:16597]
  Regulation: Allosterically activated by GTP, when glutamine is the substrate; GTP has no effect on the reaction when ammonia is the substrate. The allosteric effector GTP functions by stabilizing the protein conformation that binds the tetrahedral intermediate(s) formed during glutamine hydrolysis. Inhibited by the product CTP, via allosteric rather than competitive inhibition.
  Evidence for the pathway: by sequence model

Pathway: CTP biosynthesis via de novo pathway (pyrimidine metabolism) in Helicobacter pylori (strain J99 / ATCC 700824) (Campylobacter pylori J99).
